# type IV secretion system protein TrbJ
KEGG ortholog K20266
Symbol: trbJ

Pathways:
Quorum sensing (map02024)

Functional classification:
KEGG Orthology (KO) > Brite Hierarchies > Protein families: signaling and cellular processes > Secretion system
Secretion system > Type IV secretion system > Trb secretion system protein

Cross-references:
COG: COG5314
TC: 3.A.7.4

References:
Alt-Morbe J et al. The conjugal transfer system of Agrobacterium tumefaciens octopine-type Ti plasmids is closely related to the transfer system of an IncP plasmid and distantly related to Ti plasmid vir genes. J Bacteriol 178:4248-57 (1996) PMID:8763954
Li PL et al. Genetic and sequence analysis of the pTiC58 trb locus, encoding a mating-pair formation system related to members of the type IV secretion family. J Bacteriol 180:6164-72 (1998) PMID:9829924
Lyras D et al. The surface exclusion system of RP1: investigation of the roles of trbJ and trbK in the surface exclusion, transfer, and slow-growth phenotypes. Plasmid 32:254-61 (1994) PMID:7899511
